ent-sandaracopimaradiene synthase
EC 4.2.3.29
Class: Lyases > Carbon-oxygen lyases > Acting on phosphates
Systematic name: ent-copalyl-diphosphate diphosphate-lyase [ent-sandaracopimara-8(14),15-diene-forming]
Also called: OsKS10; ent-sandaracopimara-8(14),15-diene synthase

Reaction:
ent-copalyl diphosphate = ent-sandaracopimara-8(14),15-diene + diphosphate

Reactions in KEGG:
ent-Copalyl diphosphate <=> (+)-Sandaracopimaradiene + Diphosphate (R09120)

Substrates:
ent-copalyl diphosphate

Products:
ent-sandaracopimara-8(14),15-diene; diphosphate

Pathways:
Diterpenoid biosynthesis (map00904)
Biosynthesis of secondary metabolites (map01110)

Comment:
ent-Sandaracopimaradiene is a precursor of the rice oryzalexins A-F. Phytoalexins are diterpenoid secondary metabolites that are involved in the defense mechanism of the plant, and are produced in response to pathogen attack through the perception of elicitor signal molecules such as chitin oligosaccharide, or after exposure to UV irradiation. As a minor product, this enzyme also forms ent-pimara-8(14),15-diene, which is the sole product of EC 4.2.3.30, ent-pimara-8(14),15-diene synthase. ent-Pimara-8(14),15-diene is not a precursor in the biosynthesis of either gibberellins or phytoalexins [2].

Orthologs:
ent-sandaracopimaradiene/labdatriene synthase (KSL10, K14037)

History:
EC 4.2.3.29 created 2008

References:
Otomo K et al. Diterpene cyclases responsible for the biosynthesis of phytoalexins, momilactones A, B, and oryzalexins A-F in rice. Biosci Biotechnol Biochem 68:2001-6 (2004) PMID:15388982
Kanno Y et al. Characterization of a rice gene family encoding type-A diterpene cyclases. Biosci Biotechnol Biochem 70:1702-10 (2006) PMID:16861806
